MNXR132820: (S)-mandelate dehydrogenase

Reaction: FMNH2 + 2 H(+) + 2-oxopentanoate = FMN + 2-hydroxypentanoate
Mass and charge balanced.
EC numbers: 1.1.99.31 ((S)-mandelate dehydrogenase)

The same reaction in each source database:
- SABIO-RK 6615: Riboflavin-5-phosphate + 2-Hydroxyvalerate = 2-Oxopentanoate + Reduced FMN
